PHPT1 (phosphohistidine phosphatase 1)
Homo sapiens, DEPOD

Protein substrates and sites (5):
- H1-2 (H1.2 linker histone, cluster member): (in vitro); PMID 25574816
- ACLY (ATP citrate lyase): His-760 EVQFGhAGACA (in vitro); PMID 12788074
- H4C1 (H4 clustered histone 1): (in vitro); PMID 21679093
- GNB1 (G protein subunit beta 1): His-266 LMTYShDNIIC (in vitro and in vivo); PMID 16039992
- KCNN4 (potassium calcium-activated channel subfamily N member 4): His-358 QVRLKhRKLRE (in vitro and in vivo); PMID 18796614
